Category: Senile Tremor
Organism: Homo sapiens
Source: DisGeNet, disease

Members (9):
ACHE, ADORA2A, ADRB2, ATP7A, CHRM4, CYP2D6, HTR1A, SCN8A, TRH